Caption: SEM results of function-specific pathways in the disabled group, regarding physical health function, mental health function, psycho-emotional health function and life perception function
Paper: How to promote healthy ageing among disabled older adults: from a group difference perspective and function-specific pathway models. Jingjing Cai, et al. Int J Equity Health. 2026;25(NA). PMC12910861, F3
Pathway figure: How to promote healthy ageing among disabled older adults: from a group difference perspective and function-specific pathway models
